Activation, NADPH Oxidase leads to Increase, Reactive oxygen species
Key event relationship 3511, AOP-Wiki
Upstream event: Activation, NADPH Oxidase
Downstream event: Increase, Reactive oxygen species

Part of:
- NADPH oxidase and P38 MAPK activation leading to reproductive failure in Caenorhabditis elegans (AOP 207)